5-BODMT
Type: synthetic organic

Targets:
1. 5-ht1e receptor [HTR1E] (agonist; pKi 6.6; human; PMID 21422162)
2. 5-HT1F receptor [HTR1F] (agonist, selective; pKi 8.4; human; PMID 21422162)